Caption: a Canonical Pathway: The NMIBC patients upregulate the IL-6 mediate JAK /STAT pathway followed by inhibition of CD4 + memory and regulatory T cells with increase the thrombo-inflammatory syndrome induced mortality in patients with Co-existing condition to COVID-19 response in infected patients. Whereas, IL-6 induced JAK/STAT in NMIBC inhibit cytotoxic T cell activation and elevate the rate of proliferation and progression of NMIBC to high-risk category. b BCG induced Pathway: The BCG instillation in NMIBC patients downregulate the IL-6 mediated JAK/STAT pathway with upregulation of CD4 + memory and receptor T cells with upregulation of cytotoxic T-Cells and affect the proliferation and progression of NMIBC. Furthermore, we proposed BCG induction in NMIBC patients with COVID-19 reduce the risk of mortality by alleveating the thrombi-inflammatory syndrome and could be a potential treatment for the COVID-19 infection with reduced mortality rate
Paper: Associated pathogenesis of bladder cancer and SARS-CoV-2 infection: a treatment strategy. Mukul Kumar Singh, et al. Virusdisease. 2021 Dec;32(4):613-615. PMC8475482, F1
Pathway figure: Associated pathogenesis of bladder cancer and SARS-CoV-2 infection: a treatment strategy
